L-valine biosynthesis in Streptococcus pneumoniae (strain Taiwan19F-14)

Class: Amino-acid biosynthesis

Sub-pathway: L-valine from pyruvate
Step 2 of 4: Ketol-acid reductoisomerase (NADP(+)), gene ilvC (SPT_0483), UniProt C1CPV5, EC 1.1.1.86
  (2R)-2,3-dihydroxy-3-methylbutanoate + NADP(+) = (2S)-2-acetolactate + NADPH + H(+) [RHEA:22068]
  (2R,3R)-2,3-dihydroxy-3-methylpentanoate + NADP(+) = (S)-2-ethyl-2-hydroxy-3-oxobutanoate + NADPH + H(+) [RHEA:13493]
  Cofactors: Mg(2+)
  Evidence for the pathway: by sequence model
Step 3 of 4: Dihydroxy-acid dehydratase, gene ilvD (SPT_2138), UniProt C1CU32, EC 4.2.1.9
  (2R)-2,3-dihydroxy-3-methylbutanoate => 3-methyl-2-oxobutanoate + H2O [RHEA:24809]
  (2R,3R)-2,3-dihydroxy-3-methylpentanoate => (S)-3-methyl-2-oxopentanoate + H2O [RHEA:27694]
  Cofactors: [2Fe-2S] cluster, Mg(2+)
  Function: Functions in the biosynthesis of branched-chain amino acids. Catalyzes the dehydration of (2R,3R)-2,3-dihydroxy-3-methylpentanoate (2,3-dihydroxy-3-methylvalerate) into 2-oxo-3-methylpentanoate (2-oxo-3-methylvalerate) and of (2R)-2,3-dihydroxy-3-methylbutanoate (2,3-dihydroxyisovalerate) into 2-oxo-3-methylbutanoate (2-oxoisovalerate), the penultimate precursor to L-isoleucine and L-valine, respectively.
  Evidence for the pathway: by sequence model
